MNXR205740: reaction in the MetaNetX namespace

Reaction: N-Substituted-Amino-Acid + tRNA = N-Substituted-Aminoacyl-tRNA + H2O
Mass and charge balanced.
Compounds:
- N-Substituted-Amino-Acid (MNXM1563814; vmhM:M02625), C3H3NO3*2, charge 0, SMILES [*]C(=O)NC([*])C(=O)O
- tRNA (MNXM1563852; vmhM:M03083), C15H25O16P2*3, charge 0, SMILES [*][C@@H]1O[C@H](COP(=O)(O)O[C@H]2[C@@H](O)[C@H]([*])O[C@@H]2COP(=O)(O)O[C@H]2[C@@H](O)[C@H]([*])O[C@@H]2CO)[C@@H](O)[C@H]1O
- N-Substituted-Aminoacyl-tRNA (MNXM1563815; vmhM:M02626), C18H26NO18P2*5, charge 0, SMILES [*]C(=O)N[C@@H]([*])C(=O)O[C@H]1[C@@H](O)[C@H]([*])O[C@@H]1COP(=O)(O)O[C@H]1[C@@H](O)[C@H]([*])O[C@@H]1COP(=O)(O)O[C@H]1[C@@H](O)[C@H]([*])O[C@@H]1CO
- H2O (WATER; mnx:WATER), H2O, charge 0, SMILES [H]O[H]

The same reaction in each source database:
- VMH HMR_9522: Water + N-Substituted-Aminoacyl-tRNA => N-Substituted-Amino-Acid + tRNA
